Organism: Homo sapiens

Regulation collected from pathway and interaction resources:
1. PPARA (Peroxisome proliferator-activated receptor alpha) induces transcription of [this gene product] [ExTRI, NTNU.Curated; PMID 15232616]
2. TP53 (Cellular tumor antigen p53) represses transcription of [this gene product] [TFactS; PMID 12734185]
3. Binding partners, no direction known: PTN [HPRD, SPIKE; PMID 16169070, 16713569]

Intercellular roles and location: intracellular

Target: GPD1
Identifier: P21695
Protein name: Glycerol-3-phosphate dehydrogenase [NAD(+)], cytoplasmic